Regulated entity: LARP1
Type: protein
Organism: Homo sapiens
Identifier: Q6PKG0
Protein name: La-related protein 1

Curated causal relations that act on it:
CDK2 (Cyclin-dependent kinase 2) up-regulates the activity of LARP1 by phosphorylation.
  Evidence (PMID 34449924; Homo sapiens): CDK2 phosphorylates LARP1 protein, regulates TOP-protein expression and LARP1's translational activity.

AKT1 (RAC-alpha serine/threonine-protein kinase) down-regulates the activity of LARP1 by phosphorylation at Ser1056 (EGRKRCPsQSSSRPA), Ser847 (EHRPRTAsISSSPSE).
  Evidence (PMID 28650797; Homo sapiens, HEK-293T cell): LARP1 is a direct substrate of Akt/S6K1 and mTORC1. Akt is a physiologically relevant primary kinase for S770/S979 phosphorylation of LARP1 Importantly, phosphorylation of LARP1 by mTORC1 and Akt/S6K1 dissociates it from 5'UTRs and relieves its inhibitory activity on RP mRNA translation.